A lipid-related gene of Homo sapiens (LIPID MAPS Proteome Database).

Summary: This gene encodes a member of a subfamily of lipid trafficking proteins that are characterized by a C-terminal steroidogenic acute regulatory domain and an N-terminal metastatic lymph node 64 domain. The encoded protein localizes to the membranes of late endosomes and may be involved in exporting cholesterol. Alternative splicing results in multiple transcript variants.[provided by RefSeq, Oct 2009]
Function: Binds and transports cholesterol. Promotes steroidogenesis in placenta and brain.
Similarity: Contains 1 MENTAL domain. {ECO
Similarity: Contains 1 START domain. {ECO
Subcellular Location: Late endosome membrane; Multi-pass membrane protein.
Subunit: Can form homodimers. Interacts with STARD3NL.
GO function: cholesterol binding (IDA)
GO process: cholesterol metabolic process (TAS); lipid metabolic process (TAS); lipid transport (IEA); mitochondrial transport (TAS); progesterone biosynthetic process (IEA); steroid metabolic process (TAS)
GO component: cytoplasm (TAS); endosome (IEA); integral component of membrane (IEA); lysosomal membrane (IDA); mitochondrion (IEA)
Domains: MENTAL domain; START-like domain; START_lipid-bd_dom; Steroidogenic acute regulatory protein-like

Together, these records describe STARD3, StAR-related lipid transfer (START) domain containing 3 (Homo sapiens).